MNXR200507: reaction in the MetaNetX namespace

Reaction: chanoclavine-I (MNXM10913) + CO2 (MNXM13) = chanoclavin epoxide intermediate (MNXM1560140) + H(+) (MNXM1)
Mass and charge balanced.
Compounds:
- chanoclavine-I (MNXM10913; chebi:72949), C16H21N2O, charge 1, SMILES C[NH2+][C@@H]1CC2=CNC3=C2C(=CC=C3)[C@H]1/C=C(\C)CO
- CO2 (MNXM13; chebi:16526), CO2, charge 0, SMILES O=C=O
- chanoclavin epoxide intermediate (MNXM1560140; metacycM:CPD-26610), C17H20N2O3, charge 0, SMILES C[NH2+][C@@H](CC1=CNC2=C1C(/C=C/C1(C)CO1)=CC=C2)C(=O)[O-]
- H(+) (MNXM1; mnx:PROTON), H, charge 1, SMILES [H+]

The same reaction in each source database:
- MetaCyc RXN-24051: chanoclavin epoxide intermediate + H+ => chanoclavine-I + CO2
